6-chloro-2-(2-hydroxybiphenyl-3-yl)-1H-indole-5-carboxamidine
organism not stated, Comparative Toxicogenomics Database, MeSH C439952

6-chloro-2-(2-hydroxybiphenyl-3-yl)-1H-indole-5-carboxamidine results in decreased activity of protein:
- PLAU (PMID 11689072)
